PPP1R2: innate immunity interactions
Curated in InnateDB. Organism: Homo sapiens.

PPP1R2 interacts with ELAVL1 (physical association; PPP1R2 rna). anti bait coimmunoprecipitation, epithelial cell, cervical cell line, PMID 19322201